Reaction: nitrite (MNXM107) + Reduced azurin (MNXM734752) = nitric oxide (MNXM1107902) + Oxidized azurin (MNXM731168) + H2O (WATER)
Not balanced or not checked.
Compounds:
- nitrite (MNXM107; chebi:16301), NO2, charge -1, SMILES O=N[O-]
- Reduced azurin (MNXM734752; keggC:C05358)
- nitric oxide (MNXM1107902; chebi:16480), NO, charge 0, SMILES [N]=O
- Oxidized azurin (MNXM731168; keggC:C05357)
- H2O (WATER; mnx:WATER), H2O, charge 0, SMILES [H]O[H]

The same reaction in each source database:
- KEGG: Nitric oxide + H2O + Oxidized azurin <=> Nitrite + Reduced azurin + H+

Names: nitric-oxide:oxidized azurin oxidoreductase; nitrite reductase (NO-forming)
EC numbers: 1.7.2.1 (nitrite reductase (NO-forming))
Source identifiers: KEGG R00785
MetaNetX MNXR106687
